Increase, Inflammation leads to General Apoptosis
Key event relationship 2976, AOP-Wiki
Upstream event: Increase, Inflammation
Downstream event: General Apoptosis

Taxa (evidence): human (high), mouse (high), rat (high)
Life stages: All life stages (high)
Sex: Unspecific (high)

Part of:
- Reactive Oxygen Species (ROS) formation leads to cancer via inflammation pathway (AOP 505)

Description:
Pathways leading to apoptosis, or single cell death, have traditionally been studied as both independent and simultaneous from pathways leading to necrosis, or tissue-wide cell death, with both overlap and distinct mechanisms (Elmore 2007). For the purposes of this key event relationship, we are characterizing widespread cell-death due to inflammation (Bock and Riley 2022), while acknowledging that cell death can be caused by multiple stressors, and need not include inflammation.

Evidence collection:
This KER was identified as part of an Environmental Protection Agency effort to represent putative AOPs from peer-reviewed literature which were heretofore unrepresented in the AOP-Wiki. Support for this KER is referenced in publications cited in the originating work of Jeong and Choi (2020).

Biological plausibility:
The biological plausibility linking apoptosis to inflammation is strong. Inflammation is an indicator for damage, and cell surface markers activate apoptosis pathways for cells that have lost functional capabilities.

Empirical evidence:
Apoptosis is one of the most common responses to inflammation as a controlled pathway for cell-death due to detected cell damage (for review see Balkwill (2003); Elmore (2007); for empirical studies see Gamo et al. (2008); Lu et al. (2016); Jin et al. (2018)). Generally cell-surface markers indicate damage for T-cell mediated cytotoxic response and phagocytosis; activation of tumor necrosis factor genes enhance cellular response (Elmore 2007).
Species | Duration | Dose | Increased inflammation? | Increased apoptosis? | Summary | Citation
Lab mice (Mus musculus) | 56 days | NA | yes | yes | Seven-week old male mice with surgical brain nerve injury showed changes in inflammatory gene expression (increased interleukin-1beta and interleukin 6) and corresponding increase in apoptosis gene expression (tumor necrosis factor alpha). | Gamo et al. (2018)
Zebrafish (Danio rerio) | 7 days | Aquatic exposure of 20, 200, 2000 μg/L of 70 nm and 5 um polystyrene microplastics. | yes | Cell death | Adult 5-month old fish had increased liver inflammation and liver necrosis. | Lu et al. (2016)
Zebrafish (Danio rerio) | 14 days | Aquatic exposure of 100, 1000 ug/L of 0.5 and 50 um diameter polystyrene microplastic. | yes | yes | Adult 6-month old male fish increased changes to inflammatory gene expression, with statistically significant increases of interleukin-1alpha, interleukin-1beta, interferon, interleukin-6 and corresponding non-significant increase in apoptosis gene expression (tumor necrosis factor alpha). | Jin et al. (2018)

Taxonomic applicability:
Life Stage: The life stage applicable to this key event relationship is all life stages.
Sex: This key event relationship applies to both males and females.
Taxonomic: This key event relationship appears to be present broadly, with representative studies including mammals (humans, lab mice, lab rats) and teleost fish.

References:
Balkwill, F. 2003. Chemokine biology in cancer. Seminars in Immunology 15: 49-55.
Bock, F.J. and Riley, J.S. 2023. When cell death goes wrong: inflammatory outcomes of failed apoptosis and mitotic cell death. Cell Death and Differentiation 30: 293-303.
Elmore, S. 2007. Apoptosis: A Review of Programmed Cell Death. Toxicologic pathology 35 (4): 495-516.
Gamo, K., Kiryu-Seo, S., Konishi, H., Aoki, S., Matushima, K., Wada, K., and Kiyama, H. 2008. G-protein-coupled receptor screen reveals a role for chemokine recepteor CCR5 in suppressing microglial neurotoxicity. Journal of Neuroscience 28: 11980-11988.
Jin, Y., Xia, J., Pan, Z., Yang, J., Wang, W., and Fu, Z. 2018. Polystyrene microplastics induce microbiota dysbiosis and inflammation in the gut of adult zebrafish. Environmental Pollution 235: 322-329.
Lu, Y., Zhang, Y., Dengy, Y., Jiang, W., Zhao, Y., Geng, J., Ding, L., Ren, H. 2016. Uptake and accumulation of polystyrene microplastics in zebrafish (Danio rerio) and toxic effects in liver. Environmental Science and Technology 50: 4054-4060.